Text mining of the figure suggests these Homo sapiens genes: FOXP3, GSK3B, AREG, EGFR, CCL2

Caption: A major hallmark of immunosuppression in the TME through diverse pathways in EGFR-mutant NSCLC. EGFR-mutant tumor cells may upregulate CD73, convert ATP to ADO, which binds with subtypes of ADO receptors, and upregulate expression of Tregs by bypassing ADO, mediating tumor cell metastasis and proliferation. Abundant ADO exerts immunosuppressive activity on a variety of immune cells. It promotes activation of Tregs and accumulation of MDSCs, further attenuating antitumor function in NK and DC activity, skews Mφ polarization toward M2 macrophages and inhibits the Teff-mediated antitumor response, mediating tumor immunity escape. EGFR-TKIs alter immune profiles through the following pathways: enhancing expression of MHC (Fig. ); promoting Foxp3 degradation to attenuate the inhibitory function of Tregs; reducing infiltration of Tregs in the TME and inhibiting tumor growth; and enhancing Teff-mediated antitumor activity, reducing T cell apoptosis, inhibiting M2-like polarization of macrophages and increasing levels of IL-10 and CCL2. CCL2 binds to its receptor CCR2 to act as a chemokine ligand, playing a critical role in the migration of MDSCs to the TME. In addition, CCL2 can upregulate and activate the STAT3 pathway of MDSCs. STAT3 further mediates the amplification and activation of MDSCs. MDSCs exert antitumor immunosuppressive actions, such as producing immunosuppressive molecules, inhibiting antitumor functions, inducing T cell apoptosis, and upregulating Tregs. However, EGFR-TKIs have a dynamic effect on the tumor immune microenvironment and modify the TME in several ways. AREG might regulate the efficiency of Treg-mediated immune modulation via the EGFR/GSK-3β/Foxp3 axis. GSK-3β-phosphorylated Foxp3 induces subsequent ubiquitination and degradation of Foxp3. Furthermore, loss of Foxp3 protein expression may be linked to impaired function of Tregs by affecting Foxp3 protein stability and its ability to bind to gene promoters. Exosomal PD-L1 suppresses T cell activity in draining lymph nodes (in mouse models). STAT3: signal transducer and transcriptional activator-3; CCL2: C-C motif chemokine ligand 2; Foxp3: forkhead box P3; NKs: natural killer cells; DCs: dendritic cells; Tregs: Treg cells; ADO: adenosine; Teffs: effector T cells; MHC: major histocompatibility complex; EGFR-TKIs: epidermal growth factor receptor tyrosine kinase inhibitors; MDSCs: myeloid-derived suppressor cells; IL-10: interleukin 10; GSK-3β: glycogen synthase kinase 3β; EGFR: epidermal growth factor receptor; TME: tumor microenvironment; CCR2: C-C motif chemokine receptor 2; ATP: adenosine triphosphate; PD-L1: programmed death-ligand 1; Tc: tumor cells; Mφ: macrophages; CD8+ T cells: cytotoxic T cells; TH1 cells: type 1 T helper cells
Paper: Role of the dynamic tumor microenvironment in controversies regarding immune checkpoint inhibitors for the treatment of non-small cell lung cancer (NSCLC) with EGFR mutations. Anqi Lin, et al. Mol Cancer. 2019;18:139. PMC6745797, F1
Pathway figure: Major hallmark of immunosuppression in the TME through diverse pathways in EGFR-mutant NSCLC
